N-Acetylcysteinamide
Homo sapiens, Comparative Toxicogenomics Database, MeSH C487056

N-Acetylcysteinamide results in decreased secretion of protein:
- MMP2, MMP9 (PMID 15147517)
